Left side:
- glycyl-sarcosine [glycylsarcosine zwitterion] (outside): CHEBI:155838; formula C5H10N2O3, charge 0; SMILES CN(CC(=O)[O-])C(=O)C[NH3+]
- H(+) [hydron] (outside): CHEBI:15378; formula H, charge 1; SMILES [H+]
Right side:
- glycyl-sarcosine [glycylsarcosine zwitterion] (inside): CHEBI:155838; formula C5H10N2O3, charge 0; SMILES CN(CC(=O)[O-])C(=O)C[NH3+]
- H(+) [hydron] (inside): CHEBI:15378; formula H, charge 1; SMILES [H+]
Reaction SMILES (left to right): CN(CC(=O)[O-])C(=O)C[NH3+].[H+]>>CN(CC(=O)[O-])C(=O)C[NH3+].[H+]
Status: approved, transport across a membrane, chemically balanced.

Enzymes curated in Swiss-Prot (5 proteins, 5 organisms):
- Homo sapiens (Human): SLC15A1, Solute carrier family 15 member 1 (P46059; physiological direction left-to-right; experimental; PMID:15521010, PMID:18367661, PMID:19685173, PMID:26320580, PMID:7896779, PMID:9835627)
- Mus musculus (Mouse): Slc15a1, Solute carrier family 15 member 1 (Q9JIP7; physiological direction left-to-right; experimental; PMID:11004485)
- Oryctolagus cuniculus (Rabbit): SLC15A1, Solute carrier family 15 member 1 (P36836; physiological direction left-to-right; experimental; PMID:8139693, PMID:9051570)
- Canis lupus familiaris (Dog) (Canis familiaris): SLC15A1, Solute carrier family 15 member 1 (Q8WMX5; physiological direction left-to-right; by similarity)
- Rattus norvegicus (Rat): Slc15a1, Solute carrier family 15 member 1 (P51574; physiological direction left-to-right; by similarity)

Literature: PMID:8139693, PMID:18367661, PMID:9051570, PMID:7896779

These participants make up RHEA:64396: glycyl-sarcosine(out) + H(+)(out) = glycyl-sarcosine(in) + H(+)(in)
Specific form of: a dipeptide(out) + H(+)(out) = a dipeptide(in) + H(+)(in) (RHEA:64392)
